Reaction: H2O + Leu-Gly-Gly <-> L-Leucine + Gly-Gly (SABIO-RK)

Hordeum vulgare: leucyl aminopeptidase (EC 3.4.11.1). Source: Purification and partial characterization of barley leucine aminopeptidase (PMID 16659173).
  Leu-Gly-Gly + H2O => L-Leucine + Gly-Gly; activated by Mg2+